Pathway figure: FBW7-mediated ubiquitination and destruction of PD-1 protein primes sensitivity to anti-PD-1 immunotherapy in non-small cell lung cancer
Paper: FBW7-mediated ubiquitination and destruction of PD-1 protein primes sensitivity to anti-PD-1 immunotherapy in non-small cell lung cancer. Jiaxin Liu, et al. J Immunother Cancer. 2022;10(9):e005116. PMC9476142, F8

Caption: A schematic diagram of CDK1-mediated PD-1 and FBW7 interaction and their underlying implications for antitumor immunity. The PD-1 protein is primarily expressed in the cell membrane and FBW7 is expressed in the nucleus of immune cells. In the FBW7 OFF condition, PD-1 phosphorylation is suppressed by the CDK1 inhibitor and it could not undergo nucleus translocation. Thus, the PD-1 protein constitutively expresses in immune cells, which in return activates the PD-1/PD-L1 immune suppressive pathway and inhibits CTLs infiltration. Tumors harboring the FBW7low/PD-1high feature manifest as ‘cold tumor’ and are not sensitive to PD-1 blockade immunotherapy. In contrast, the CDK1-mediated phosphorylation of PD-1 protein at Ser261 residue triggers a rapid movement into the nucleus, where PD-1 binds to FBW7 and undergoes ubiquitination and destruction. Overexpression of FBW7 could enhance this interaction, as a consequence, leading to the suppression of PD-1/PD-L1 signaling (FBW7 ON). The CD8+CTLs infiltrates the FBW7high/PD-1low ‘hot tumor’, which confers increased responsiveness to anti-PD-1 immunotherapy. CTLs, cytotoxic lymphocytes; FBW7, F-box and WD repeat domain containing 7.
